Pathway: D-galactonate degradation
Organism: Salmonella typhimurium (strain LT2 / SGSC1412 / ATCC 700720)

Class: Carbohydrate acid metabolism

Sub-pathway: D-glyceraldehyde 3-phosphate and pyruvate from D-galactonate
Step 1 of 3: D-galactonate dehydratase, gene dgoD (STM3828), UniProt Q8ZKZ1, EC 4.2.1.6
  D-galactonate = 2-dehydro-3-deoxy-D-galactonate + H2O [RHEA:18649]
  Cofactors: Mg(2+)
  Function: Catalyzes the dehydration of D-galactonate to 2-keto-3-deoxy-D-galactonate.
  Evidence for the pathway: by sequence model
